gef2
Schizosaccharomyces pombe, Gene Ontology annotations (PomBase)

Regulator gene: SPAC31A2.16, RhoGEF Gef2

Targets (1):
- rho4 (SPAC16A10.04), Rho family GTPase Rho4: target of guanyl-nucleotide exchange factor activity, experiment, PMID 23966468
